# aminoacrylate peracid reductase
KEGG ortholog K09021
Symbol: rutC

Reactions catalysed
(Z)-3-Peroxyaminoacrylate <=> Aminoacrylate (R09982)

Pathways
Pyrimidine metabolism (map00240)
Metabolic pathways (map01100)

Modules
Pyrimidine degradation, uracil => 3-hydroxypropanoate (M00939)

Genes in model organisms
Escherichia coli K-12 MG1655: rutC

Cross-references
COG: COG0251

References
Kim KS et al. The Rut pathway for pyrimidine degradation: novel chemistry and toxicity problems. J Bacteriol 192:4089-102 (2010) doi:10.1128/JB.00201-10
